Pathway figure: Upper, matrix metalloproteinase 1 (MMP1) cleavage of protease-activated receptors (PARs) result in increased Ca2+signaling
Paper: Matrix Metalloproteases as Influencers of the Cells’ Social Media. Daniel Young, et al. Int J Mol Sci. 2019 Aug;20(16):3847. PMC6720954, F1
Text mining of the figure suggests these Homo sapiens genes: FAS, MMP7, MMP1, MMP12, IFNAR1, IFNAR2, IFNG, CCR1, MMP2, CCL7, ICE1, CXCR2, CXCL2, CD74

Caption: Upper, matrix metalloproteinase 1 (MMP1) cleavage of protease-activated receptors (PARs) result in increased Ca2+signaling. MMP7 processing of tumor necrosis factor ligand superfamily member 6 (FASL) leads to decreased apoptosis. The right side displays MMP7 proteolysis on tumor necrosis factor receptor superfamily member 6 (FAS), the CD95 ligand (FasL), and PARs, leading to decreased apoptosis and increased Ca2+ activation. Middle, MMP12 can cleave interferon-alpha (IFNα) and interferon-gamma (IFNγ) at the C-terminus, leading to the termination of the tyrosine-protein kinase JAK1-signal transducer and activator of transcription 1-alpha/beta (JAK–STAT1) signaling pathway. The right side displays MMP12 proteolysis on IFNα and IFNγ, leading to the decreased phosphorylation of STAT1, HLA class II histocompatibility antigen gamma chain (CD74), and inducible nitric oxide synthase (iNOS). Lower, MMP2 cleaves C-C motif chemokine 7 (CCL7), and MT6-MMP cleaves C-X-C motif chemokine 2 (CXCL2), resulting in decreased migration and Ca2+ activation. The left side displays MT6-MMP proteolysis on CXCL2, leading to increased cell migration and Ca2+ activation. The right side displays MMP2 proteolysis on CCL7, leading to decreased cell migration and Ca2+ activation. MMPs are depicted as yellow Pacman.
